A lipid-related gene of Arabidopsis thaliana (LIPID MAPS Proteome Database).

EC Number: 2.4.2.51
KEGG pathways: Anthocyanin biosynthesis
BioCyc pathways: anthocyanidin sophoroside metabolism; superpathway of anthocyanin biosynthesis (from cyanidin and cyanidin 3-O-glucoside)
GO function: UDP-xylosyltransferase activity (IDA); transferase activity, transferring hexosyl groups (IEA)
GO process: D-xylose metabolic process (IEA); anthocyanin-containing compound biosynthetic process (IMP); cellular response to cytokinin stimulus (IEP); cellular response to jasmonic acid stimulus (IEP); cyanidin 3-O-glucoside metabolic process (IMP)
Domains: UDP-glucuronosyl/UDP-glucosyltransferase

Together, these records describe A3G2XYLT, ["anthocyanidin 3-O-glucoside 2'''-O-xylosyltransferase"] (Arabidopsis thaliana).